Pectins (part 3 of 10)
Mus musculus, Comparative Toxicogenomics Database, MeSH D010368

- [perfluorooctane sulfonic acid co-treated with Pectins] results in increased expression of CYP2C50 mRNA (PMID 36331819)
- [perfluorooctane sulfonic acid co-treated with Pectins] results in increased expression of CYP2C53-PS mRNA (PMID 36331819)
- [perfluorooctane sulfonic acid co-treated with Pectins] results in increased expression of CYP2C54 mRNA (PMID 36331819)
- [perfluorooctane sulfonic acid co-treated with Pectins] results in increased expression of CYP2C55 mRNA (PMID 36331819)
- [perfluorooctane sulfonic acid co-treated with Pectins] results in increased expression of CYP2C65 mRNA (PMID 36331819)
- [perfluorooctane sulfonic acid co-treated with Pectins] results in decreased expression of CYP2C67 mRNA (PMID 36331819)
- [perfluorooctane sulfonic acid co-treated with Pectins] results in decreased expression of CYP2C68 mRNA (PMID 36331819)
- [perfluorooctane sulfonic acid co-treated with Pectins] results in decreased expression of CYP2C69 mRNA (PMID 36331819)
- [perfluorooctane sulfonic acid co-treated with Pectins] results in increased expression of CYP2D22 mRNA (PMID 36331819)
- [perfluorooctane sulfonic acid co-treated with Pectins] results in decreased expression of CYP2D40 mRNA (PMID 36331819)
- [perfluorooctane sulfonic acid co-treated with Pectins] results in increased expression of CYP2D41-PS mRNA (PMID 36331819)
- [perfluorooctane sulfonic acid co-treated with Pectins] results in decreased expression of CYP2F2 mRNA (PMID 36331819)
- [perfluorooctane sulfonic acid co-treated with Pectins] results in increased expression of CYP2G1 mRNA (PMID 36331819)
- [perfluorooctane sulfonic acid co-treated with Pectins] results in increased expression of CYP2J6 mRNA (PMID 36331819)
- [perfluorooctane sulfonic acid co-treated with Pectins] results in decreased expression of CYP2U1 mRNA (PMID 36331819)
- [perfluorooctane sulfonic acid co-treated with Pectins] results in decreased expression of CYP39A1 mRNA (PMID 36331819)
- [perfluorooctane sulfonic acid co-treated with Pectins] results in increased expression of CYP3A11 mRNA (PMID 36331819)
- [perfluorooctane sulfonic acid co-treated with Pectins] results in increased expression of CYP3A13 mRNA (PMID 36331819)
- [perfluorooctane sulfonic acid co-treated with Pectins] results in increased expression of CYP3A25 mRNA (PMID 36331819)
- [perfluorooctane sulfonic acid co-treated with Pectins] results in increased expression of CYP3A59 mRNA (PMID 36331819)
- [perfluorooctane sulfonic acid co-treated with Pectins] results in increased expression of CYP4A10 mRNA (PMID 36331819)
- [perfluorooctane sulfonic acid co-treated with Pectins] results in increased expression of CYP4A12A mRNA (PMID 36331819)
- [perfluorooctane sulfonic acid co-treated with Pectins] results in increased expression of CYP4A12B mRNA (PMID 36331819)
- [perfluorooctane sulfonic acid co-treated with Pectins] results in increased expression of CYP4A31 mRNA (PMID 36331819)
- [perfluorooctane sulfonic acid co-treated with Pectins] results in increased expression of CYP4A32 mRNA (PMID 36331819)
- [perfluorooctane sulfonic acid co-treated with Pectins] results in decreased expression of CYP4F14 mRNA (PMID 36331819)
- [perfluorooctane sulfonic acid co-treated with Pectins] results in increased expression of CYP4F15 mRNA (PMID 36331819)
- [perfluorooctane sulfonic acid co-treated with Pectins] results in decreased expression of CYP4V3 mRNA (PMID 36331819)
- [perfluorooctane sulfonic acid co-treated with Pectins] results in decreased expression of CYP7B1 mRNA (PMID 36331819)
- [perfluorooctane sulfonic acid co-treated with Pectins] results in increased expression of CYSTM1 mRNA (PMID 36331819)
- [perfluorooctane sulfonic acid co-treated with Pectins] results in increased expression of D5ERTD605E mRNA (PMID 36331819)
- [perfluorooctane sulfonic acid co-treated with Pectins] results in decreased expression of DAGLB mRNA (PMID 36331819)
- [perfluorooctane sulfonic acid co-treated with Pectins] results in decreased expression of DAPK1 mRNA (PMID 36331819)
- [perfluorooctane sulfonic acid co-treated with Pectins] results in decreased expression of DAXX mRNA (PMID 36331819)
- [perfluorooctane sulfonic acid co-treated with Pectins] results in increased expression of DBI mRNA (PMID 36331819)
- [perfluorooctane sulfonic acid co-treated with Pectins] results in increased expression of DCAF12L1 mRNA (PMID 36331819)
- [perfluorooctane sulfonic acid co-treated with Pectins] results in decreased expression of DCBLD1 mRNA (PMID 36331819)
- [perfluorooctane sulfonic acid co-treated with Pectins] results in increased expression of DCLK3 mRNA (PMID 36331819)
- [perfluorooctane sulfonic acid co-treated with Pectins] results in increased expression of DCTN4 mRNA (PMID 36331819)
- [perfluorooctane sulfonic acid co-treated with Pectins] results in decreased expression of DCUN1D2 mRNA (PMID 36331819)
- [perfluorooctane sulfonic acid co-treated with Pectins] results in increased expression of DDAH1 mRNA (PMID 36331819)
- [perfluorooctane sulfonic acid co-treated with Pectins] results in decreased expression of DDI2 mRNA (PMID 36331819)
- [perfluorooctane sulfonic acid co-treated with Pectins] results in increased expression of DDO mRNA (PMID 36331819)
- [perfluorooctane sulfonic acid co-treated with Pectins] results in decreased expression of DDX11 mRNA (PMID 36331819)
- [perfluorooctane sulfonic acid co-treated with Pectins] results in decreased expression of DDX19B mRNA (PMID 36331819)
- [perfluorooctane sulfonic acid co-treated with Pectins] results in decreased expression of DDX23 mRNA (PMID 36331819)
- [perfluorooctane sulfonic acid co-treated with Pectins] results in decreased expression of DDX27 mRNA (PMID 36331819)
- [perfluorooctane sulfonic acid co-treated with Pectins] results in decreased expression of DDX46 mRNA (PMID 36331819)
- [perfluorooctane sulfonic acid co-treated with Pectins] results in decreased expression of DDX5 mRNA (PMID 36331819)
- [perfluorooctane sulfonic acid co-treated with Pectins] results in increased expression of DDX59 mRNA (PMID 36331819)
- [perfluorooctane sulfonic acid co-treated with Pectins] results in decreased expression of DDX6 mRNA (PMID 36331819)
- [perfluorooctane sulfonic acid co-treated with Pectins] results in increased expression of DECR1 mRNA (PMID 36331819)
- [perfluorooctane sulfonic acid co-treated with Pectins] results in decreased expression of DENND2A mRNA (PMID 36331819)
- [perfluorooctane sulfonic acid co-treated with Pectins] results in decreased expression of DENND4A mRNA (PMID 36331819)
- [perfluorooctane sulfonic acid co-treated with Pectins] results in decreased expression of DEPP1 mRNA (PMID 36331819)
- [perfluorooctane sulfonic acid co-treated with Pectins] results in decreased expression of DERL3 mRNA (PMID 36331819)
- [perfluorooctane sulfonic acid co-treated with Pectins] results in decreased expression of DESI1 mRNA (PMID 36331819)
- [perfluorooctane sulfonic acid co-treated with Pectins] results in increased expression of DGLUCY mRNA (PMID 36331819)
- [perfluorooctane sulfonic acid co-treated with Pectins] results in increased expression of DHCR24 mRNA (PMID 36331819)
- [perfluorooctane sulfonic acid co-treated with Pectins] results in increased expression of DHFR mRNA (PMID 36331819)
- [perfluorooctane sulfonic acid co-treated with Pectins] results in decreased expression of DHRS1 mRNA (PMID 36331819)
- [perfluorooctane sulfonic acid co-treated with Pectins] results in increased expression of DHRS7B mRNA (PMID 36331819)
- [perfluorooctane sulfonic acid co-treated with Pectins] results in increased expression of DHTKD1 mRNA (PMID 36331819)
- [perfluorooctane sulfonic acid co-treated with Pectins] results in decreased expression of DHX16 mRNA (PMID 36331819)
- [perfluorooctane sulfonic acid co-treated with Pectins] results in decreased expression of DHX30 mRNA (PMID 36331819)
- [perfluorooctane sulfonic acid co-treated with Pectins] results in increased expression of DHX57 mRNA (PMID 36331819)
- [perfluorooctane sulfonic acid co-treated with Pectins] results in decreased expression of DHX58 mRNA (PMID 36331819)
- [perfluorooctane sulfonic acid co-treated with Pectins] results in decreased expression of DHX9 mRNA (PMID 36331819)
- [perfluorooctane sulfonic acid co-treated with Pectins] results in decreased expression of DIAPH1 mRNA (PMID 36331819)
- [perfluorooctane sulfonic acid co-treated with Pectins] results in increased expression of DIAPH2 mRNA (PMID 36331819)
- [perfluorooctane sulfonic acid co-treated with Pectins] results in decreased expression of DIO1 mRNA (PMID 36331819)
- [perfluorooctane sulfonic acid co-treated with Pectins] results in decreased expression of DLGAP1 mRNA (PMID 36331819)
- [perfluorooctane sulfonic acid co-treated with Pectins] results in decreased expression of DMGDH mRNA (PMID 36331819)
- [perfluorooctane sulfonic acid co-treated with Pectins] results in increased expression of DMPK mRNA (PMID 36331819)
- [perfluorooctane sulfonic acid co-treated with Pectins] results in decreased expression of DNA2 mRNA (PMID 36331819)
- [perfluorooctane sulfonic acid co-treated with Pectins] results in decreased expression of DNAI1 mRNA (PMID 36331819)
- [perfluorooctane sulfonic acid co-treated with Pectins] results in decreased expression of DNAJB11 mRNA (PMID 36331819)
- [perfluorooctane sulfonic acid co-treated with Pectins] results in decreased expression of DNAJC12 mRNA (PMID 36331819)
- [perfluorooctane sulfonic acid co-treated with Pectins] results in increased expression of DNAJC15 mRNA (PMID 36331819)
- [perfluorooctane sulfonic acid co-treated with Pectins] results in increased expression of DNAJC19 mRNA (PMID 36331819)
- [perfluorooctane sulfonic acid co-treated with Pectins] results in increased expression of DNAJC2 mRNA (PMID 36331819)
- [perfluorooctane sulfonic acid co-treated with Pectins] results in decreased expression of DNAJC3 mRNA (PMID 36331819)
- [perfluorooctane sulfonic acid co-treated with Pectins] results in increased expression of DNASE1 mRNA (PMID 36331819)
- [perfluorooctane sulfonic acid co-treated with Pectins] results in decreased expression of DNASE1L3 mRNA (PMID 36331819)
- [perfluorooctane sulfonic acid co-treated with Pectins] results in increased expression of DNLZ mRNA (PMID 36331819)
- [perfluorooctane sulfonic acid co-treated with Pectins] results in decreased expression of DNTTIP2 mRNA (PMID 36331819)
- [perfluorooctane sulfonic acid co-treated with Pectins] results in decreased expression of DOCK5 mRNA (PMID 36331819)
- [perfluorooctane sulfonic acid co-treated with Pectins] results in increased expression of DOCK9 mRNA (PMID 36331819)
- [perfluorooctane sulfonic acid co-treated with Pectins] results in decreased expression of DOLK mRNA (PMID 36331819)
- [perfluorooctane sulfonic acid co-treated with Pectins] results in increased expression of DPH6 mRNA (PMID 36331819)
- [perfluorooctane sulfonic acid co-treated with Pectins] results in decreased expression of DPM1 mRNA (PMID 36331819)
- [perfluorooctane sulfonic acid co-treated with Pectins] results in increased expression of DPP7 mRNA (PMID 36331819)
- [perfluorooctane sulfonic acid co-treated with Pectins] results in decreased expression of DPP9 mRNA (PMID 36331819)
- [perfluorooctane sulfonic acid co-treated with Pectins] results in decreased expression of DPY19L1 mRNA (PMID 36331819)
- [perfluorooctane sulfonic acid co-treated with Pectins] results in increased expression of DRAM2 mRNA (PMID 36331819)
- [perfluorooctane sulfonic acid co-treated with Pectins] results in increased expression of DRAP1 mRNA (PMID 36331819)
- [perfluorooctane sulfonic acid co-treated with Pectins] results in decreased expression of DSTYK mRNA (PMID 36331819)
- [perfluorooctane sulfonic acid co-treated with Pectins] results in increased expression of DTX3 mRNA (PMID 36331819)
- [perfluorooctane sulfonic acid co-treated with Pectins] results in decreased expression of DTX3L mRNA (PMID 36331819)
- [perfluorooctane sulfonic acid co-treated with Pectins] results in decreased expression of DTX4 mRNA (PMID 36331819)
- [perfluorooctane sulfonic acid co-treated with Pectins] results in increased expression of DUS1L mRNA (PMID 36331819)
- [perfluorooctane sulfonic acid co-treated with Pectins] results in increased expression of DUS2 mRNA (PMID 36331819)
- [perfluorooctane sulfonic acid co-treated with Pectins] results in decreased expression of DUSP1 mRNA (PMID 36331819)
- [perfluorooctane sulfonic acid co-treated with Pectins] results in increased expression of DUSP19 mRNA (PMID 36331819)
- [perfluorooctane sulfonic acid co-treated with Pectins] results in increased expression of DUSP9 mRNA (PMID 36331819)
- [perfluorooctane sulfonic acid co-treated with Pectins] results in decreased expression of DVL3 mRNA (PMID 36331819)
- [perfluorooctane sulfonic acid co-treated with Pectins] results in decreased expression of DYNC1H1 mRNA (PMID 36331819)
- [perfluorooctane sulfonic acid co-treated with Pectins] results in increased expression of DYNC2LI1 mRNA (PMID 36331819)
- [perfluorooctane sulfonic acid co-treated with Pectins] results in increased expression of DYNLL1 mRNA (PMID 36331819)
- [perfluorooctane sulfonic acid co-treated with Pectins] results in decreased expression of DYRK2 mRNA (PMID 36331819)
- [perfluorooctane sulfonic acid co-treated with Pectins] results in increased expression of E2F1 mRNA (PMID 36331819)
- [perfluorooctane sulfonic acid co-treated with Pectins] results in increased expression of E2F3 mRNA (PMID 36331819)
- [perfluorooctane sulfonic acid co-treated with Pectins] results in decreased expression of E4F1 mRNA (PMID 36331819)
- [perfluorooctane sulfonic acid co-treated with Pectins] results in increased expression of EAF1 mRNA (PMID 36331819)
- [perfluorooctane sulfonic acid co-treated with Pectins] results in increased expression of EARS2 mRNA (PMID 36331819)
- [perfluorooctane sulfonic acid co-treated with Pectins] results in increased expression of EBAG9 mRNA (PMID 36331819)
- [perfluorooctane sulfonic acid co-treated with Pectins] results in increased expression of EBPL mRNA (PMID 36331819)
- [perfluorooctane sulfonic acid co-treated with Pectins] results in decreased expression of ECE1 mRNA (PMID 36331819)
- [perfluorooctane sulfonic acid co-treated with Pectins] results in increased expression of ECH1 mRNA (PMID 36331819)
- [perfluorooctane sulfonic acid co-treated with Pectins] results in increased expression of ECHDC3 mRNA (PMID 36331819)
- [perfluorooctane sulfonic acid co-treated with Pectins] results in increased expression of ECI1 mRNA (PMID 36331819)
- [perfluorooctane sulfonic acid co-treated with Pectins] results in increased expression of ECPAS mRNA (PMID 36331819)
- [perfluorooctane sulfonic acid co-treated with Pectins] results in decreased expression of EDC4 mRNA (PMID 36331819)
- [perfluorooctane sulfonic acid co-treated with Pectins] results in decreased expression of EDRF1 mRNA (PMID 36331819)
- [perfluorooctane sulfonic acid co-treated with Pectins] results in decreased expression of EED mRNA (PMID 36331819)
- [perfluorooctane sulfonic acid co-treated with Pectins] results in increased expression of EEF2KMT mRNA (PMID 36331819)
- [perfluorooctane sulfonic acid co-treated with Pectins] results in increased expression of EEPD1 mRNA (PMID 36331819)
- [perfluorooctane sulfonic acid co-treated with Pectins] results in decreased expression of EFNA1 mRNA (PMID 36331819)
- [perfluorooctane sulfonic acid co-treated with Pectins] results in decreased expression of EGFR mRNA (PMID 36331819)
- [perfluorooctane sulfonic acid co-treated with Pectins] results in decreased expression of EGR1 mRNA (PMID 36331819)
- [perfluorooctane sulfonic acid co-treated with Pectins] results in decreased expression of EHMT1 mRNA (PMID 36331819)
- [perfluorooctane sulfonic acid co-treated with Pectins] results in increased expression of EIF3E mRNA (PMID 36331819)
- [perfluorooctane sulfonic acid co-treated with Pectins] results in increased expression of EIF3H mRNA (PMID 36331819)
- [perfluorooctane sulfonic acid co-treated with Pectins] results in increased expression of EIF4A2 mRNA (PMID 36331819)
- [perfluorooctane sulfonic acid co-treated with Pectins] results in increased expression of EIF4E3 mRNA (PMID 36331819)
- [perfluorooctane sulfonic acid co-treated with Pectins] results in increased expression of EIF4EBP1 mRNA (PMID 36331819)
- [perfluorooctane sulfonic acid co-treated with Pectins] results in decreased expression of EIF4G1 mRNA (PMID 36331819)
- [perfluorooctane sulfonic acid co-treated with Pectins] results in decreased expression of EIF4H mRNA (PMID 36331819)
- [perfluorooctane sulfonic acid co-treated with Pectins] results in decreased expression of ELF2 mRNA (PMID 36331819)
- [perfluorooctane sulfonic acid co-treated with Pectins] results in decreased expression of ELMO2 mRNA (PMID 36331819)
- [perfluorooctane sulfonic acid co-treated with Pectins] results in decreased expression of ELMO3 mRNA (PMID 36331819)
- [perfluorooctane sulfonic acid co-treated with Pectins] results in decreased expression of ELOA mRNA (PMID 36331819)
- [perfluorooctane sulfonic acid co-treated with Pectins] results in increased expression of ELOVL1 mRNA (PMID 36331819)
- [perfluorooctane sulfonic acid co-treated with Pectins] results in decreased expression of ELOVL2 mRNA (PMID 36331819)
- [perfluorooctane sulfonic acid co-treated with Pectins] results in decreased expression of ELOVL3 mRNA (PMID 36331819)
- [perfluorooctane sulfonic acid co-treated with Pectins] results in increased expression of ELOVL6 mRNA (PMID 36331819)
- [perfluorooctane sulfonic acid co-treated with Pectins] results in decreased expression of EMC10 mRNA (PMID 36331819)
- [perfluorooctane sulfonic acid co-treated with Pectins] results in increased expression of EMC2 mRNA (PMID 36331819)
- [perfluorooctane sulfonic acid co-treated with Pectins] results in increased expression of EMC8 mRNA (PMID 36331819)
- [perfluorooctane sulfonic acid co-treated with Pectins] results in increased expression of EMC9 mRNA (PMID 36331819)
- [perfluorooctane sulfonic acid co-treated with Pectins] results in decreased expression of EML2 mRNA (PMID 36331819)
- [perfluorooctane sulfonic acid co-treated with Pectins] results in decreased expression of EML3 mRNA (PMID 36331819)
- [perfluorooctane sulfonic acid co-treated with Pectins] results in decreased expression of EML4 mRNA (PMID 36331819)
- [perfluorooctane sulfonic acid co-treated with Pectins] results in increased expression of ENDOG mRNA (PMID 36331819)
- [perfluorooctane sulfonic acid co-treated with Pectins] results in increased expression of ENDOV mRNA (PMID 36331819)
- [perfluorooctane sulfonic acid co-treated with Pectins] results in decreased expression of ENHO mRNA (PMID 36331819)
- [perfluorooctane sulfonic acid co-treated with Pectins] results in decreased expression of ENPP1 mRNA (PMID 36331819)
- [perfluorooctane sulfonic acid co-treated with Pectins] results in decreased expression of ENPP4 mRNA (PMID 36331819)
- [perfluorooctane sulfonic acid co-treated with Pectins] results in increased expression of ENTPD2 mRNA (PMID 36331819)
- [perfluorooctane sulfonic acid co-treated with Pectins] results in increased expression of ENTPD5 mRNA (PMID 36331819)
- [perfluorooctane sulfonic acid co-treated with Pectins] results in decreased expression of ENTPD8 mRNA (PMID 36331819)
- [perfluorooctane sulfonic acid co-treated with Pectins] results in decreased expression of EP400 mRNA (PMID 36331819)
- [perfluorooctane sulfonic acid co-treated with Pectins] results in increased expression of EPB41L4AOS mRNA (PMID 36331819)
- [perfluorooctane sulfonic acid co-treated with Pectins] results in decreased expression of EPB41L4B mRNA (PMID 36331819)
- [perfluorooctane sulfonic acid co-treated with Pectins] results in decreased expression of EPHA2 mRNA (PMID 36331819)
- [perfluorooctane sulfonic acid co-treated with Pectins] results in decreased expression of EPHB4 mRNA (PMID 36331819)
- [perfluorooctane sulfonic acid co-treated with Pectins] results in decreased expression of EPHB6 mRNA (PMID 36331819)
- [perfluorooctane sulfonic acid co-treated with Pectins] results in increased expression of EPHX1 mRNA (PMID 36331819)
- [perfluorooctane sulfonic acid co-treated with Pectins] results in increased expression of EPN3 mRNA (PMID 36331819)
- [perfluorooctane sulfonic acid co-treated with Pectins] results in decreased expression of EPOP mRNA (PMID 36331819)
- [perfluorooctane sulfonic acid co-treated with Pectins] results in increased expression of EPPK1 mRNA (PMID 36331819)
- [perfluorooctane sulfonic acid co-treated with Pectins] results in increased expression of ERBIN mRNA (PMID 36331819)
- [perfluorooctane sulfonic acid co-treated with Pectins] results in increased expression of ERC2 mRNA (PMID 36331819)
- [perfluorooctane sulfonic acid co-treated with Pectins] results in decreased expression of ERCC1 mRNA (PMID 36331819)
- [perfluorooctane sulfonic acid co-treated with Pectins] results in increased expression of ERCC3 mRNA (PMID 36331819)
- [perfluorooctane sulfonic acid co-treated with Pectins] results in decreased expression of ERCC5 mRNA (PMID 36331819)
- [perfluorooctane sulfonic acid co-treated with Pectins] results in decreased expression of ERGIC1 mRNA (PMID 36331819)
- [perfluorooctane sulfonic acid co-treated with Pectins] results in increased expression of ERLIN1 mRNA (PMID 36331819)
- [perfluorooctane sulfonic acid co-treated with Pectins] results in decreased expression of ERRFI1 mRNA (PMID 36331819)
- [perfluorooctane sulfonic acid co-treated with Pectins] results in increased expression of ESD mRNA (PMID 36331819)
- [perfluorooctane sulfonic acid co-treated with Pectins] results in increased expression of ESM1 mRNA (PMID 36331819)
- [perfluorooctane sulfonic acid co-treated with Pectins] results in increased expression of ESRRG mRNA (PMID 36331819)
- [perfluorooctane sulfonic acid co-treated with Pectins] results in decreased expression of ETNPPL mRNA (PMID 36331819)
- [perfluorooctane sulfonic acid co-treated with Pectins] results in decreased expression of EXOC1 mRNA (PMID 36331819)
- [perfluorooctane sulfonic acid co-treated with Pectins] results in increased expression of EXOSC5 mRNA (PMID 36331819)
- [perfluorooctane sulfonic acid co-treated with Pectins] results in increased expression of EXOSC7 mRNA (PMID 36331819)
- [perfluorooctane sulfonic acid co-treated with Pectins] results in increased expression of EXOSC8 mRNA (PMID 36331819)
- [perfluorooctane sulfonic acid co-treated with Pectins] results in decreased expression of F11 mRNA (PMID 36331819)
- [perfluorooctane sulfonic acid co-treated with Pectins] results in decreased expression of F2 mRNA (PMID 36331819)
- [perfluorooctane sulfonic acid co-treated with Pectins] results in increased expression of F2R mRNA (PMID 36331819)
- [perfluorooctane sulfonic acid co-treated with Pectins] results in decreased expression of F5 mRNA (PMID 36331819)
- [perfluorooctane sulfonic acid co-treated with Pectins] results in decreased expression of F7 mRNA (PMID 36331819)
- [perfluorooctane sulfonic acid co-treated with Pectins] results in decreased expression of FAAH mRNA (PMID 36331819)
- [perfluorooctane sulfonic acid co-treated with Pectins] results in increased expression of FABP4 mRNA (PMID 36331819)
- [perfluorooctane sulfonic acid co-treated with Pectins] results in decreased expression of FADS2 mRNA (PMID 36331819)
- [perfluorooctane sulfonic acid co-treated with Pectins] results in increased expression of FADS3 mRNA (PMID 36331819)
- [perfluorooctane sulfonic acid co-treated with Pectins] results in decreased expression of FAHD1 mRNA (PMID 36331819)
- [perfluorooctane sulfonic acid co-treated with Pectins] results in increased expression of FAHD2A mRNA (PMID 36331819)
- [perfluorooctane sulfonic acid co-treated with Pectins] results in increased expression of FAM110C mRNA (PMID 36331819)
- [perfluorooctane sulfonic acid co-treated with Pectins] results in increased expression of FAM118A mRNA (PMID 36331819)
- [perfluorooctane sulfonic acid co-treated with Pectins] results in increased expression of FAM126A mRNA (PMID 36331819)
- [perfluorooctane sulfonic acid co-treated with Pectins] results in increased expression of FAM129B mRNA (PMID 36331819)
- [perfluorooctane sulfonic acid co-treated with Pectins] results in increased expression of FAM136A mRNA (PMID 36331819)
- [perfluorooctane sulfonic acid co-treated with Pectins] results in decreased expression of FAM168A mRNA (PMID 36331819)
- [perfluorooctane sulfonic acid co-treated with Pectins] results in decreased expression of FAM184A mRNA (PMID 36331819)
- [perfluorooctane sulfonic acid co-treated with Pectins] results in increased expression of FAM185A mRNA (PMID 36331819)
- [perfluorooctane sulfonic acid co-treated with Pectins] results in decreased expression of FAM193B mRNA (PMID 36331819)
- [perfluorooctane sulfonic acid co-treated with Pectins] results in decreased expression of FAM20A mRNA (PMID 36331819)
- [perfluorooctane sulfonic acid co-treated with Pectins] results in decreased expression of FAM20C mRNA (PMID 36331819)
- [perfluorooctane sulfonic acid co-treated with Pectins] results in decreased expression of FAM210B mRNA (PMID 36331819)
- [perfluorooctane sulfonic acid co-treated with Pectins] results in decreased expression of FAM214A mRNA (PMID 36331819)
- [perfluorooctane sulfonic acid co-treated with Pectins] results in increased expression of FAM219B mRNA (PMID 36331819)
- [perfluorooctane sulfonic acid co-treated with Pectins] results in decreased expression of FAM222A mRNA (PMID 36331819)
- [perfluorooctane sulfonic acid co-treated with Pectins] results in decreased expression of FAM222B mRNA (PMID 36331819)
- [perfluorooctane sulfonic acid co-treated with Pectins] results in increased expression of FAM241B mRNA (PMID 36331819)
- [perfluorooctane sulfonic acid co-treated with Pectins] results in decreased expression of FAM25C mRNA (PMID 36331819)
- [perfluorooctane sulfonic acid co-treated with Pectins] results in decreased expression of FAM53A mRNA (PMID 36331819)
- [perfluorooctane sulfonic acid co-treated with Pectins] results in increased expression of FAM83F mRNA (PMID 36331819)
- [perfluorooctane sulfonic acid co-treated with Pectins] results in decreased expression of FAM89A mRNA (PMID 36331819)
- [perfluorooctane sulfonic acid co-treated with Pectins] results in increased expression of FAM8A1 mRNA (PMID 36331819)
- [perfluorooctane sulfonic acid co-treated with Pectins] results in increased expression of FASTK mRNA (PMID 36331819)
- [perfluorooctane sulfonic acid co-treated with Pectins] results in increased expression of FAU mRNA (PMID 36331819)
- [perfluorooctane sulfonic acid co-treated with Pectins] results in increased expression of FBLN2 mRNA (PMID 36331819)
- [perfluorooctane sulfonic acid co-treated with Pectins] results in decreased expression of FBP1 mRNA (PMID 36331819)
- [perfluorooctane sulfonic acid co-treated with Pectins] results in increased expression of FBP2 mRNA (PMID 36331819)
